Kinase: PRKACA (protein kinase cAMP-activated catalytic subunit alpha)
Organism: Homo sapiens
Source: PhosphoSitePlus kinase-substrate dataset (part 1 of 2)
Notation: residue and position, then seven residues on each side, with modifiable residues in lower case

Substrates (392):
- RASGRF1: S927 KEKYRRMsLASAGFP (in vivo and in vitro)
- CHCHD3 (coiled-coil-helix-coiled-coil-helix domain containing 3): T11 TTSTRRVtFEADENE (in vitro)
- VDR (vitamin D receptor): S182 tPSFSGDsSSSCSDH (in vitro)
- OFD1: S735 GTSSRRLsstPLPkA (in vivo and in vitro); S899 QREERRQsNLQEVLE (in vitro)
- KCNK9: S373 RLMKRRKsV______ (in vivo and in vitro)
- HNRNPA1: S199 sQrGrsGsGNFGGGr (in vitro, cow kinase)
- CDC37: S97 QLRkEERsWEQkLEE in CDC37_N (in vivo and in vitro)
- ARHGAP17: S702 LsAPRRYsssLsPIQ (in vivo)
- MC4R: T312 RSQELRKtFKEIICC (in vivo)
- TTN: S4065 RDLLSKEsLLsGIPE (in vitro); S4185 IQQGAKtsLQEEMDs (in vitro); S4010 VRIEEGKsLRFPLAL (in vitro)
- NFATC1: S245 PSTsPRAsVTEEsWL (in vivo and in vitro); S269 PCNKRKYsLNGRQPP (in vivo and in vitro); S294 PHGsPRVsVTDDSWL (in vivo and in vitro); S245 PSTsPRAsVTEEsWL (in vitro, mouse kinase); S269 PCNKRKYsLNGRQPP (in vitro, mouse kinase)
- STK11: S428 SSkIRRLsACkQQ__ (in vivo)
- APP (amyloid beta precursor protein): S679 DAEFRHDsGYEVHHQ in Beta-APP (in vivo and in vitro)
- TFAP2A: S239 AEVQRRLsPPECLNA in TF_AP-2 (in vivo and in vitro)
- GMFB: S83 QHDDGRVsyPLCFIF in Cofilin_ADF (in vitro); T27 KFRFRKEtNNAAIIM in Cofilin_ADF (in vitro)
- HNRNPD (heterogeneous nuclear ribonucleoprotein D): S87 sNssPRHsEAAtAQr (in vitro)
- RASD2: S239 SPFARRPsVNSDLKY (in vivo and in vitro)
- KSR1: S888 PKLNRRLsHPGHFWK (in vitro)
- ATP1A1 (ATPase Na+/K+ transporting subunit alpha 1): S943 ICKTRRNsVFQQGMk in Cation_ATPase_C (in vitro)
- CYP17A1: S258 KEKFRSDsITNMLDT in p450 (in vitro)
- H3C1: S10 tkQtArkstGGkAPr in Histone (in vitro, pig kinase)
- PDE4C: S13 PHSQRREsFLYRSDS (in vitro)
- PTPN7: S44 RLQERrGsNVALMLD (in vivo and in vitro)
- GNA13 (G protein subunit alpha 13): T203 ILLARRPtkGIHEYD in G-alpha (in vitro)
- DMTN: S403 NELKKKAsLF_____ in VHP (in vitro)
- CYP3A4: S116 GPVGFMksAIsIAED in p450 (in vitro); S478 TQIPLKLsLGGLLQP in p450 (in vitro); S119 GFMksAIsIAEDEEW in p450 (in vitro); S134 kRLRsLLsPtFTsGK in p450 (in vitro); S259 SVKRMKEsRLEDtQK in p450 (in vitro)
- MAPKAPK5: S115 GELFHRIsQHRHFTE in Pkinase (in vitro)
- TRPA1: S972 AEVQKHAsLKRIAMQ in Ion_trans (in vivo); S317 ETMLHRAsLFDHHEL in Ank_2 (in vivo); S428 CRQGGPGsVNNLLGF in Ank_2 (in vivo); S86 MEKITRDsSLEVLHE in Ank_2 (in vivo)
- EZR: S66 LkLDKkVsAQEVRkE in FERM_N (in vivo and in vitro)
- VIM (vimentin): S72 ssAVrLrssVPGVRL in Filament_head (in vitro); S73 sAVrLrssVPGVRLL in Filament_head (in vitro); S39 ttstrtysLGsALrP in Filament_head (in vitro)
- PFN1: S138 MAsHLRRsQy_____ in Profilin (in vivo and in vitro); S72 tLGGQkCsVIRDsLL in Profilin (in vivo)
- PRKD1: S421 KHTKRKSstVMKEGW (in vivo)
- UHRF1: S298 DNPMRRKsGPSCkHC (in vivo and in vitro)
- PAK6: S113 TSRRRAQsLGLLGDE (in vitro)
- URI1: S372 AKRKRKNstGsGHsA (in vivo and in vitro)
- KLHL3: S433 PMNTRRSsVGVGVVE in Kelch_1 (in vivo and in vitro)
- GAD1: T91 RDARFRRtETDFSNL (in vitro)
- PREX1: S436 KDRRRKLstVPKCFL in DEP (in vivo and in vitro)
- PKD2: S829 HSSRRRGsISSGVSY (in vivo and in vitro); S801 SSLPRPMsSRSFPRs (in vitro, rat kinase)
- GP1BB (glycoprotein Ib platelet subunit beta): S191 ARAAARLsLtDPLVA (in vitro, cow kinase)
- PPP2R5D: S75 QLSkIkysGGPQIVk (in vitro); S573 KVLLRRksELPQDVy (in vitro); S60 PsSNKRPsNstPPPt (in vitro)
- H3-3A: S10 tkQTARkstGGkAPR in Histone (in vitro); S28 ATkAARksAPsTGGV in Histone (in vitro)
- SGK1: T369 DLINKkItPPFNPNV (in vivo)
- IGFBP1: S199 ETsGEEIsKFYLPNC in Thyroglobulin_1 (in vivo); S144 NFHLMAPsEEDHSIL (in vivo); S126 GsPEsPEstEITEEE (in vivo); S194 LAKAQETsGEEIsKF in Thyroglobulin_1 (in vivo)
- HSPB8: S57 DWALPRLsSAWPGtL (in vitro)
- NR5A2: S510 LPEIRAIsMQAEEYL in Hormone_recep (in vivo)
- ARFGEF1: S883 EIAGkKIsMKETKEL (in vivo)
- CTBP1: T144 LNLYRRAtWLHQALR in 2-Hacid_dh_C; 2-Hacid_dh (in vitro)
- PDE4D: S13 NFPFRRHsWICFDVD (in vitro); S126 VHSQRREsFLYRSDs (in vitro); S54 VHSQRREsFLYRSDS (in vivo and in vitro); S126 VHSQRREsFLYRSDS (in vitro)
- DNM1L: S637 VPVARKLsAREQRDC (in vivo and in vitro)
- HSF1: S320 AsPGRPssVDtLLsP in Vert_HS_TF (in vivo and in vitro)
- KCNQ5: S88 GKQGARMsLLGKPLS (in vivo)
- GATA4: S262 IkPQRRLsAsRRVGL (in vivo)
- PDE3B: S318 CkIFRRPsLPCIsRE (in vitro); S296 IRPRRRssCVsLGEt (in vitro); S73 PQQPRRCsPFCRARL (in vitro)
- MAP2: S1679 NVKsKIGstDNIKYQ in Tubulin-binding (in vivo and in vitro); S1710 HVTsKCGsLKNIRHR in Tubulin-binding (in vivo and in vitro); S1782 GAEIItQsPGRssVA (in vivo and in vitro)
- KCNQ1: S27 LPGARRGsAGLAKKC (in vivo)
- MORC2: T582 LEALQkTtPIRSQAD (in vivo)
- NLRP3: S295 HKIVRKPsRILFLMD in NACHT (in vivo and in vitro); S295 HKIVRKPsRILFLMD in NACHT (in vivo, mouse kinase)
- ATR: S435 sPKRRRLsssLNPsk (in vivo and in vitro)
- DUOX1: S955 KDLCRRAsyIsQDMI (in vivo and in vitro); S1217 SHHFRRRsFRGFWLT in Ferric_reduct (in vivo and in vitro)
- CA9 (carbonic anhydrase 9): T443 RRQHRRGtKGGVsyR (in vivo and in vitro)
- INVS: T795 CAPQKRRtQELrGGR (in vitro)
- ADRB1: S312 RAGKRRPsRLVALRE in 7tm_1 (in vivo)
- RGS13: T41 SFENLMAtKYGPVVy in RGS (in vitro)
- MSN: T558 LGRDKyKtLRQIRQG in ERM_C (in vivo)
- CREB1: S119 EILsRRPsyRkILND in pKID (in vitro); S119 EILsRRPsyRkILND in pKID (in vivo and in vitro, mouse kinase)
- ULK2: S1027 CSIERRLsALCHSTA in DUF3543 (in vivo)
- PLCL1: T246 PRFMWLKtVFEAADV (in vitro, mouse kinase)
- MYLK: S1773 GLsGRKsstGsPtsP (in vitro)
- NDUFS4 (NADH:ubiquinone oxidoreductase subunit S4): S173 WNkRTRVsTK_____ (in vitro)
- PPP1R1A: T35 QIRRRRPtPATLVLT in DARPP-32 (in vitro); T75 PRQRKKMtRItPTMK in DARPP-32 (in vitro); S67 LKSTLAMsPRQRKKM in DARPP-32 (in vitro)
- CUX1: S1270 YQQKPYPsPKTIEDL in Homeodomain (in vivo); S1215 AYMKRRHssVsDSQP (in vivo); S1237 tEysQGAsPQPQHQL (in vivo)
- CEBPB: S288 NNIAVRKsRDKAKMR in bZIP_2 (in vivo)
- SUFU: S346 RAPsRkDsLEsDSst in SUFU_C (in vivo)
- CASP9: S99 NRQAAkLskPTLENL (in vitro); S195 EkLRRRFssLHFMVE in Peptidase_C14 (in vitro); S183 GLRTRTGsNIDCEkL in Peptidase_C14 (in vivo and in vitro)
- DSP: S2849 RsGsRRGsFDAtGNs (in vivo)
- CETN1 (centrin 1): S170 LRIMKKTsLY_____ (in vitro, cow kinase)
- CTNNB1: S675 QDykKRLsVELtsSL (in vivo and in vitro); S45 GATtTAPsLsGkGNP (in vivo and in vitro); S179 AVMVHQLskKEAsRH (in vitro); S552 QDtQRRtsMGGtQQQ (in vitro); T41 GIHsGATtTAPsLsG (in vivo)
- SPTBN1 (spectrin beta, non-erythrocytic 1): T2159 NGAtEQRtssKEssP (in vitro)
- DDB1: S645 LRtFRSLstTNVFAC (in vivo)
- NKD2: S223 sAHVRRPstDPQPCs (in vivo)
- HSP90AB1: T89 RtLtLVDtGIGMtkA in HATPase_c (in vivo)
- ABCB1: S683 QAQDRKLstKEALDE (in vitro); S667 SsLIRKRsTRRsVRG (in vitro); S671 RKRsTRRsVRGsQAQ (in vitro)
- TAL1: S172 NRVKRRPsPYEMEIT (in vivo and in vitro)
- DLX3: S10 GSFDRKLsSILTDIS (in vivo)
- NF2: S518 DTDMKRLsMEIEKEK in ERM_C (in vivo and in vitro); S10 GAIASRMsFSsLkRK (in vitro); S518 DTDMKRLsMEIEKEK in ERM_C (in vitro, cow kinase)
- ERBB2: T686 QQKIRKYtMRRLLQE (in vivo and in vitro)
- GCM1: S275 LsSSRTYsSGDLLPP (in vivo and in vitro); S269 LYEKRKLsSSRTYsS (in vivo and in vitro)
- PLN: S16 RSAIRRAstIEMPQQ in Phospholamban (in vivo and in vitro)
- CEACAM1: S461 FGKtGRAsDQRDLTE (in vitro); S472 DLTEHKPsVSNHTQD (in vitro); S512 QPTsAsPsLTATEII (in vitro)
- LRP1: S4520 GGHGsRHsLAsTDEk (in vitro)
- TH: S44 RFIGRRQsLIEDARK in TOH_N (in vitro); S40 GQGAPGPsLTGSPWP in TOH_N (in vitro); S67 RFIGRRQsLIEDARK in TOH_N (in vitro); S71 RFIGRRQsLIEDARK in TOH_N (in vitro); S40 RFIGRRQsLIEDARK in TOH_N (in vivo and in vitro); S44 RFIGRRQsLIEDARK in TOH_N (in vitro, cow kinase); S67 RFIGRRQsLIEDARK in TOH_N (in vitro, cow kinase); S71 RFIGRRQsLIEDARK in TOH_N (in vitro, cow kinase); S40 RFIGRRQsLIEDARK in TOH_N (in vitro, cow kinase)
- GLI1: T374 PGCTkRYtDPSSLRK in zf-C2H2 (in vitro); S544 VsLERRSssSSSISS (in vitro); S640 AGVTRRAsDPAQAAD (in vitro); S560 YTVSRRSsLASPFPP (in vitro)
- MEF2B: S324 sIkSERLsPAPGGPG (in vivo)
- PPP1R17: T68 KKPRRKDtPALHIPP (in vitro, cow kinase); T119 kKPRRKDtPALHMSP (in vitro, cow kinase)
- KDELR1: S209 VLKGKKLsLPA____ (in vivo and in vitro)
- AKAP19: S66 LEYAHRLsQDILCDA in SmAKAP (in vitro, cow kinase)
- ATXN1: S775 AtRKRRWsAPESRKL (in vivo and in vitro)
- APOBEC3G: T32 PILSRRNtVWLCYEV in NAD2 (in vivo and in vitro); T218 WVRGRHEtyLCYEVE in NAD2 (in vitro, mouse kinase)
- SLK: S189 RtIQRRDsFIGtPyW in Pkinase (in vivo)
- RCAN1: S93 AQTLHIGsSHLAPPN in Calcipressin (in vitro)
- CAMKK1: S74 sLsARkLsLQERPAG (in vivo); S475 RrEErsMsAPGNLLV (in vivo); S74 sLsARkLsLQERPAG (in vitro, pig kinase); S475 RrEErsMsAPGNLLV (in vitro, pig kinase)
- RASGRP2 (RAS guanyl releasing protein 2): S587 PRPGRrGsRPPEIRE (in vivo)
- TENT2: S116 LsGERRYsMPPLFHT (in vitro)
- ADD2: T55 MEQKKRVtMILQsPs (in vitro, cow kinase); S713 KKKFRtPsFLKKsKK (in vitro, cow kinase)
- DDX25: T239 KLKLIDLtKIRVFVL in DEAD (in vivo)
- CAD: S1406 GAGGRRLssFVtkGY in MGS (in vivo and in vitro); S1859 PPRIhRAsDPGLPAE (in vivo and in vitro); H1856 FHLPPRIhRAsDPGL (in vitro)
- LCP1: S5 ___MARGsVsDEEMM (in vivo and in vitro)
- POU3F2: S360 RKRKKRTsIEVSVKG in Homeodomain (in vitro); S360 RKRKKRTsIEVSVKG in Homeodomain (in vitro, cow kinase)
- PFKFB3: S461 NPLMRRNsVtPLAsP (in vitro)
- GRK1: S21 AFIAARGsFDGSSSQ (in vitro)
- HIF1A: S465 tPkPLRSsADPALNQ (in vitro); T63 KASVMRLtISyLRVR (in vivo and in vitro); S727 RkMEHDGsLFQAVGI (in vitro); S809 VNAPIQGsRNLLQGE in HIF-1a_CTAD (in vitro); T700 VALsQRTtVPEEELN (in vitro); T455 LAMsPLPtAEtPkPL (in vitro); S692 PRsPNVLsVALsQRT (in vitro); S761 RVKGCKssEQNGMEQ (in vitro); S760 KRVKGCKssEQNGME (in vitro)
- SRF: T159 DNkLRRYtTFsKRkT in SRF-TF (in vivo and in vitro)
- ALOX5: S272 CsLERQLsLEQEVQQ in Lipoxygenase (in vitro); S524 GMRGRKSsGFPkSVK in Lipoxygenase (in vivo and in vitro); S448 MKDLtyAsLCFPEAI in Lipoxygenase (in vitro); S671 sPDRIPNsVAI____ (in vitro); S524 GMRGRKSsGFPkSVK in Lipoxygenase (in vivo and in vitro, mouse kinase)
- CBX3: S93 kDGtKRksLsDsEsD (in vivo and in vitro)
- HDAC5: S279 KVAERRssPLLRRKD (in vivo and in vitro)
- RAP1A: S180 KKKPKKKsCLLL___ (in vitro)
- FXYD1: S83 EEGtFRssIRRLstR (in vivo and in vitro); S88 RssIRRLstRRR___ (in vivo and in vitro); S88 RssIRRLstRRR___ (in vivo, rat kinase)
- E2F1: T130 GEkSRYEtSLNLttK in E2F_TDP (in vivo); S364 PLLSRMGsLRAPVDE (in vivo); S235 TTQLRLLsEDTDSQR in E2F_CC-MB (in vivo)
- CRHR1: S301 LMTKLRAsTTSETIQ in 7tm_2 (in vitro)
- MCOLN1: S559 kFRRGsGsACsLLCC (in vivo and in vitro); S557 SGkFRRGsGsACsLL (in vivo and in vitro)
- TNNI3: S23 PAPIRRRssNyRAyA in Troponin-I_N (in vivo and in vitro); S166 LGARAKEsLDLRAHL in Troponin (in vitro); S39 EPHAKKKskIsAsRK (in vitro); S24 APIRRRssNyRAyAt in Troponin-I_N (in vivo and in vitro)
- DOCK1: S1250 HAKLLKWsEDVCVAH in DHR-2_Lobe_A (in vivo and in vitro)
- WT1: S393 KTCQRKFsRSDHLKT in zf-C2H2 (in vivo and in vitro); S365 KDCERRFsRSDQLKR in zf-C2H2 (in vivo and in vitro)
- KCNN2: S464 QAIHQLRsVkMEQRK in CaMBD (in vivo and in vitro); S135 FEKRKRLsDYALIFG in SK_channel (in vitro); S569 sRRRrsssTAPPtSS (in vivo and in vitro); S567 SSsRRRrsssTAPPt (in vivo and in vitro); S568 SsRRRrsssTAPPtS (in vivo and in vitro)
- PKD2L1: S685 KLGRsIVssPQGKSG (in vivo); S682 EIEKLGRsIVssPQG (in vivo); S686 LGRsIVssPQGKSGP (in vivo)
- DAP3: T186 DQPLEAstWLkNFkT in DAP3 (in vitro); S220 REstEkGsPLGEVVE in DAP3 (in vitro); S31 MGTQARQsIAAHLDN (in vitro); S185 FDQPLEAstWLkNFk in DAP3 (in vitro)
- STK24: T18 ALNKRRAtLPHPGGS (in vivo and in vitro)
- PARK7 (Parkinsonism associated deglycase): T154 EkDGLILtSRGPGTS in DJ-1_PfpI (in vivo and in vitro)
- PSMD2 (proteasome 26S subunit ubiquitin receptor, non-ATPase 2): S361 ENNrFGGsGsQVDsA (in vitro)
- LRRK2: S1443 FNIKARAsssPVILV in Roc (in vitro); S935 NLQRHsNsLGPIFDH (in vitro); S1444 NIKARAsssPVILVG in Roc (in vitro); S910 LVKKKsNsIsVGEFY (in vitro)
- RARA: S369 YVRKRRPsRPHMFPK in Hormone_recep (in vivo and in vitro); S219 NSSEQRVsLDIDLWD (in vivo)
- SLC4A4: S1026 KKKKKKGsLDsDNDD (in vitro)
- H1-4: S36 GAAkRkAsGPPVsEL (in vivo and in vitro); S36 GAAkRkAsGPPVsEL (in vitro, mouse kinase)
- MYBPC3: S284 AGGGRRIsDsHEDtG (in vitro); S311 sFRtPRDsKLEAPAE (in vitro); S304 SLLKKRDsFRtPRDs (in vitro); S275 LSAFRRtsLAGGGRR (in vitro)
- ESR1: S236 IDKNRRKsCQACRLR in zf-C4 (in vivo and in vitro); S305 IkRSkkNsLALSLtA (in vivo and in vitro)
- AKAP13: S1565 LsPFRRHsWGPGKNA (in vivo and in vitro); S2733 sVsPKRNsISRTHKD (in vivo and in vitro); S2733 sVsPKRNsISRTHKD (in vivo, rat kinase)
- KCNK3: S393 GLMKRRssV______ (in vivo and in vitro)
- PIN1: S71 HsQSRRPssWRQEKI in Rotamase (in vitro); S16 PGWEkRMsRSSGRVy in WW (in vivo and in vitro)
- ASIC1: S525 QKEAKRSsADKGVAL (in vivo and in vitro)
- PRKACA: T198 RVKGRtWtLCGtPEy in Pkinase (in vitro); S339 EEEEIRVsINEkCGk (in vivo and in vitro)
- LCK: S42 tLLIRNGsEVRDPLV (in vitro)
- DYNLRB1 (dynein light chain roadblock-type 1): S73 LtFLRIRsKkNEIMV in Robl_LC7 (in vivo and in vitro)
- KCNA1: S446 SDLSRRssStMSKSE (in vivo and in vitro)
- SIK2 (salt inducible kinase 2): S358 DGRQRRPstIAEQTV (in vivo)
- TRPC6: T70 RLAHRRQtVLREKGR (in vivo and in vitro)
- HRH1: S398 WKRLRsHsRQyVSGL in 7tm_1 (in vitro)
- TRPV1 (transient receptor potential cation channel subfamily V member 1): S502 YFLQRRPsMKTLFVD in Ion_trans (in vivo)
- PJA2: T389 RVItQREtENNQMTs (in vivo and in vitro); S342 RHEAkQRsVQRWREA (in vivo and in vitro)
- ADRB2: S345 ELLCLRRssLKAyGN (in vitro); S346 LLCLRRssLKAyGNG (in vitro); S261 TGHGLRRssKFcLKE in 7tm_1 (in vivo); S262 GHGLRRssKFcLKEH in 7tm_1 (in vivo)
- SCN5A: S524 RTsMKPRssrGsIFt in Na_trans_cytopl (in vitro); S525 TsMKPRssrGsIFtF in Na_trans_cytopl (in vitro); S528 KPRssrGsIFtFRRR in Na_trans_cytopl (in vivo and in vitro); S516 LsLTrGLsRTsMKPR in Na_trans_cytopl (in vitro)
- PPP1R1C: T34 QIRKRRPtPASLVIL in DARPP-32 (in vitro)
- HTT: S2548 TRFGRKLsIIRGIVE (in vivo and in vitro)
- ABCA1: S1042 GGMQRKLsVALAFVG in TM; ABC_tran (in vitro); S2054 GGNkRKLsTAMALIG in ABC_tran (in vitro)
- ACADVL: S586 VVVLSRAsRSLSEGH (in vivo and in vitro)
- ATP5IF1: S39 NVDRGAGsIrEAGGA in IATP (in vivo)
- GSTA4: S189 QEYTVKLsNIPtIKR in GST_C_3 (in vivo)
- PSMC5: S120 RVALRNDsyTLHkIL in Prot_ATP_ID_OB (in vivo and in vitro)
- STK26: T178 DtQIkRNtFVGtPFW in Pkinase (in vitro)
- PDE5A: S102 GTPTRKIsAsEFDRP (in vitro); S102 GTPTRKIsAsEFDRP (in vitro, cow kinase)
- SLC26A4: T717 DDNIRKDtFFLTVHD in STAS (in vivo)
- GFPT1: S235 TARTQIGsKFTRWGs (in vitro); S205 AVGTRRGsPLLIGVR (in vitro); S205 AVGtRRGsPLLIGVR (in vitro); S235 TGkDKkGsCNLsRVD (in vitro)
- RPTOR: S791 IDKMRRAssYSsLNS (in vivo)
- PTPN12: S435 KKLERNLsFEIKKVP (in vivo and in vitro); S39 FMRLRRLstKYRTEK (in vivo and in vitro)
- GRK7: S36 ELQRRRRsLALPGLQ (in vitro); S23 YLQARKPsDCDSKEL (in vitro)
- TPH2: S19 YWARRGFsLDSAVPE (in vivo and in vitro); S19 YWARRGFsLDSAVPE (in vitro, cow kinase); S104 RKSRRRSsEVEIFVD (in vitro, cow kinase)
- GRIN2B (glutamate ionotropic receptor NMDA type subunit 2B): S1166 sDDFKRDsVsGGGPC in NMDAR2_C (in vivo)
- CYP2E1: S256 RVkEHHQsLDPNCPR in p450 (in vitro); S129 WKDIRRFsLttLRNY in p450 (in vitro); T373 SNLPHEAtRDtIFrG in p450 (in vitro); S145 MGKQGNEsRIQREAH in p450 (in vitro)
- CETN2: S170 LRIMkKTsLY_____ (in vitro); S170 LRIMkKTsLY_____ (in vivo and in vitro, cow kinase)
- KCNA4: T601 LKKFRSStSSSLGDK (in vitro)
- TRIP10: T225 DMDERRAtRLGAGYG (in vivo and in vitro)
- GATA3: S308 IKPkRRLsAARRAGT (in vivo)
- AQP5 (aquaporin 5): S156 STDSRRTsPVGSPAL in MIP (in vivo)
- FOXO1: S153 AGQPRKSsSSRRNAW (in vivo and in vitro); S276 RAAKKkAsLQSGQEG (in vivo and in vitro)
- CDK9: S347 APPRRkGsQItQQst (in vivo)
- TACC3: S558 ESALRKQsLyLkFDP (in vivo)
- CAPN1: S474 ANAsRARsEQFINLR in Calpain_III (in vitro); S418 GDREsGCsFVLALMQ in Calpain_III (in vitro); S256 GCsIDIssVLDMEAI in Peptidase_C2 (in vitro); S415 DDyGDREsGCsFVLA in Calpain_III (in vitro); S255 LGCsIDIssVLDMEA in Peptidase_C2 (in vitro)
- CCND1: S197 ATDVKFIsNPPSMVA in Cyclin_C (in vitro); S234 YRLTRFLsRVIkCDP in Cyclin_C (in vitro); S90 NYLDRFLsLEPVkkS in Cyclin_N (in vitro)
- NEDD4L: S342 ssRLRsCsVtDAVAE (in vivo and in vitro); S448 IRRPRsLssPtVtLS (in vivo and in vitro); T367 AGRARsstVtGGEEP (in vitro)
- AVPR2: S255 RRGRRTGsPGEGAHV in 7tm_1 (in vitro)
- SIK3: S626 FsPVRRFsDGAAsIQ (in vivo); S551 GPLGRRAsDGGANIQ (in vivo); T469 YLSMRRHtVGVADPR (in vivo)
- TPH1: S260 TQYVRHSsDPFYTPE in Biopterin_H (in vitro); S58 RKSKRRNsEFEIFVD (in vitro)
- USP20: S333 RMKDRKFsWGQQRtN (in vivo)
- ITGA4: S1021 QEENRRDsWsyINSk (in vivo and in vitro)
- KDM3A: S265 GAVKRKssENNGTLV (in vivo and in vitro)
- CTPS1: T455 MRLGKRRtLFQTkNs in GATase (in vitro)
- GJA1: S373 RAssRAssRPRPDDL (in vivo and in vitro); S369 RPssRAssRAssRPR (in vivo and in vitro); S365 IVDQRPssRAssRAs (in vitro); S364 AIVDQRPssRAssRA (in vitro)
- RAF1: S259 sQRQRststPNVHMV (in vitro); S621 PKINRsAsEPsLHRA (in vitro); S43 FGyQRRAsDDGKLtD (in vitro); S43 FGyQRRAsDDGKLtD (in vitro, cow kinase); S259 sQRQRststPNVHMV (in vivo, mouse kinase); S621 PKINRsAsEPsLHRA (in vivo and in vitro, mouse kinase); S43 FGyQRRAsDDGKLtD (in vivo, mouse kinase)
- PTBP1: S16 AVGtkRGsDELFstC (in vivo and in vitro)
- RET: S696 SSGARRPsLDsMENQ (in vivo and in vitro)
- PKD1: S4252 SLQGRRssRAPAGSS (in vitro)
- PAH: S16 PGLGRKLsDFGQETS (in vitro)
- BNIP3: T188 IYIGRRLttststF_ in BNIP3 (in vivo)
- RXRA: S27 tsPTGRGsMAAPsLH in Nuc_recep-AF1 (in vivo and in vitro)
- MYOM1: S618 ARLKSRPsAPWTGQI (in vitro, pig kinase)
- KCNQ2: S455 SKVPKSWsFGDRSRA in KCNQ_channel (in vitro); S438 QTVRRsPsADQSLED in KCNQ_channel (in vitro)
- GPKOW: T316 GTASSRktLWNQELy (in vivo and in vitro); S27 sFGFtRtsARRRLAD (in vivo and in vitro)
- SLC8B1: S258 YQRQRRGsLFCPMPV (in vivo and in vitro)
- NOXA1 (NADPH oxidase activator 1): S172 DQVQRRGsLPPRQVP (in vivo and in vitro); S461 VPAGPRMsGAPGRLP (in vivo and in vitro)
- HLA-A: S337 VMWRRKSsDRkGGsy in MHC_I_C (in vitro); S343 SsDRkGGsytQAAss in MHC_I_C (in vitro)
- GSK3A: S21 sGrARtssFAEPGGG (in vivo and in vitro)
- MAP1LC3B (microtubule associated protein 1 light chain 3 beta): T6 __MPSEktFKQRRTF (in vitro, rat kinase); T29 LIREQHPtkIPVIIE in ATG8 (in vitro, rat kinase)
- STIM1: T389 KIKKKRNtLFGtFHV in SOAR (in vitro)
- PPP1R9A: S460 ANRKIKFsSAPIKVF in PDZ_5 (in vitro)
- IMMT: S528 ELQFRRLsQEQVDNF in Mitofilin (in vivo and in vitro)
- ATF2 (activating transcription factor 2): S62 FGPARNDsVIVADQt (in vitro, cow kinase)
